Protein: SPRY2 (sprouty RTK signaling antagonist 2)
Organism: Homo sapiens
Source: PhosphoSitePlus regulatory sites
Protein type: Adaptor/scaffold; Inhibitor; Motility/polarity/chemotaxis
UniProt: O43597

Modified sites with a known effect (7):
- Y55 phosphorylation: AIRNTNEyTEGPTVV | function: activity, induced; protein degradation; molecular association, regulation; activity, inhibited; phosphorylation | process: cell differentiation, altered; transcription, altered | protein binding: GRB2 (induced); CBL (induced) | PMID 12593795; 12815057; 15564375; 15637081; 16000370; 16479008; 17255109
- T75 phosphorylation: KPAPRPStQHKHERL | function: activity, inhibited | PMID 18678649
- S112 phosphorylation: APLSRSIsTVSSGSR | function: protein degradation; molecular association, regulation; protein stabilization; ubiquitination | protein binding: BRAF (disrupted); NEDD4 iso4 (induced) | PMID 16479008; 19690147; 19864419; 37045830
- S121 phosphorylation: VSSGSRSsTRTSTSS | function: molecular association, regulation; protein stabilization; ubiquitination | protein binding: BRAF (disrupted); NEDD4 iso4 (induced) | note: phosphorylation of this site stabilizes protein by interfering with Y55 phosphorylation, Cbl binding and polyubiquitination ; B-Raf V600E oncogenic mutant does not associate with Spry2 (altered kinase domain conformation); interaction with NEDD4 increases the ubiquitination of Spry2 | PMID 16479008; 19690147; 19864419
- Y227 phosphorylation: CCVKGLFyHCSNDDE | domain Sprouty | function: activity, inhibited; phosphorylation | process: transcription, altered | PMID 15637081
- Y269 phosphorylation: FLPCLWCyLPAKGCL | domain Sprouty | function: activity, inhibited; phosphorylation | process: transcription, altered | PMID 15637081
- Y283 phosphorylation: LKLCQGCyDRVNRPG | domain Sprouty | function: activity, inhibited; phosphorylation | process: transcription, altered | PMID 15637081
